Text mining of the figure suggests these Homo sapiens genes: OPRM1, SRC, RAF1

Caption: Schematic summary of OPRM1 differential signal pathways upon acute and chronic morphine administration. During acute morphine treatment, OPRM1 interacts with Gαi2 () and causes inhibition of adenylyl cyclase activity and a decrease of the intracellular cAMP level. Under prolonged treatment, Src kinase is recruited by the OPRM1 signal complex, where it is activated. The activated Src phosphorylates OPRM1 at Tyr336. The phosphorylated Tyr336 serves as a docking site to recruit Grb/SOS/Ras and Raf-1, which converts the OPRM1 from a classic Gi/Go-coupled receptor into an RTK-like entity. The activated Raf-1 eventually phosphorylates and activates the AC isozymes, most likely AC5/6, resulting in AC superactivation. By doing so, OPRM1 can lead to an alternative signaling pathway that is initiated by the same agonist but is different depending on the duration of agonist exposure.
Paper: A Novel Noncanonical Signaling Pathway for the µ-Opioid Receptor. Lei Zhang, et al. Mol Pharmacol. 2013 Dec;84(6):844-853. PMC3834144, F8
Pathway figure: Schematic summary of OPRM1 differential signal pathways upon acute and chronic morphine administration
